MNXR133265: protein-tyrosine-phosphatase

Reaction: 4-Trifluoromethylphenyl phosphate (MNXM166478) + H2O (WATER) = 4-(trifluoromethyl)phenol (MNXM37246) + phosphate (MNXM9)
Not balanced or not checked.
Compounds:
- 4-Trifluoromethylphenyl phosphate (MNXM166478; sabiorkM:21255)
- H2O (WATER; mnx:WATER), H2O, charge 0, SMILES [H]O[H]
- 4-(trifluoromethyl)phenol (MNXM37246; chebi:42578), C7H5F3O, charge 0, SMILES OC1=CC=C(C(F)(F)F)C=C1
- phosphate (MNXM9; chebi:43474), HO4P, charge -2, SMILES [H]OP(=O)([O-])[O-]
EC numbers: 3.1.3.48 (protein-tyrosine-phosphatase)

The same reaction in each source database:
- SABIO-RK 7191: H2O + 4-Trifluoromethylphenyl phosphate = Phosphate + 4-Trifluoromethylphenol
